EC 4.4.1.34: isoprene-epoxide--glutathione S-transferase

Class: Lyases (EC 4.-.-.-) > Carbon-sulfur lyases (EC 4.4.-.-) > Carbon-sulfur lyases (EC 4.4.1.-)
Reaction catalysed:
- 2-glutathionyl-2-methylbut-3-en-1-ol = (3R)-3,4-epoxy-3-methylbut-1-ene + glutathione
Rhea reactions: 2-glutathionyl-2-methylbut-3-en-1-ol = (3R)-3,4-epoxy-3-methylbut-1-ene + glutathione (RHEA:49568)
Comments:
- The enzyme, characterized from the bacterium Rhodococcus sp. AD45, is involved in isoprene degradation.
- The enzyme can catalyze the glutathione-dependent ring opening of various epoxides, but the highest activity is with (3R)-3,4-epoxy-3-methylbut-1-ene, which is derived from isoprene by EC 1.14.13.69.

Swiss-Prot proteins (1 in 1 organisms):
- Rhodococcus sp. (strain AD45): isoI (Q9RBP4)
